Regulated entity: CTNNB1 (part 2 of 2)
Type: protein
Organism: Homo sapiens
Identifier: P35222
Protein name: Catenin beta-1

Curated causal relations that act on it:
- α-Catenin (protein family: CTNNA2, CTNNA1, CTNNA3) up-regulates the quantity of CTNNB1 by relocalization.
  Evidence (PMID 21598020; Homo sapiens, colonic cancer cell): Overexpression of CTNNA3 in a CTNNA1 negative colon carcinoma cell line resulted in the reassembly of the adherens and tight junctions through the recruitment of CTNNA3 interacting partners such as E-cadherin, β-catenin, plakoglobin, and ZO-14
- CREB1 (Cyclic AMP-responsive element-binding protein 1) increases the expression of CTNNB1 by transcriptional regulation (indirect).
  Evidence (PMID 10775268; Xenopus laevis): Here we demonstrate that the closely related acetyltransferases p300 and cbp potentiate beta-catenin-mediated activation of the siamois promoter
- MYH9 (Myosin-9) increases the expression of CTNNB1 by transcriptional regulation.
  Evidence (PMID 32685004; Homo sapiens, MGC-803 cell): Nuclear MYH9 bound to the CTNNB1 promoter through its DNA-binding domain, and interacted with myosin light chain 9, β-actin and RNA polymerase II to promote CTNNB1 transcription, which conferred resistance to anoikis in GC cells in vitro and in vivo.
- FANCL (E3 ubiquitin-protein ligase FANCL) up-regulates the activity of CTNNB1 by ubiquitination.
  Evidence (PMID 22653977; Homo sapiens): Here we provide evidence that FANCL increases the activity and expression of beta-catenin, a key pluripotency factor in hematopoietic stem cells. We show that FANCL ubiquitinates β-catenin with atypical ubiquitin chain extension known to have nonproteolytic functions.
- AXIN2 (Axin-2) down-regulates CTNNB1 (indirect).
  Evidence (PMID 11940574; Homo sapiens, breast): Although wnts act to stabilize _-catenin levels in the cytosol and nucleus, a multiprotein complex containing adenomatous polyposis coli, glycogen synthase kinase 3_, and axin1 or its homolog axin2/axil/conductin promotes _-catenin phosphorylation and subsequent proteasomal degradation.
- RARA (Retinoic acid receptor alpha) down-regulates CTNNB1 (indirect).
  Evidence (PMID 10607566; Homo sapiens): We shown that retinoic acid (ra) decreases the activity of the beta-catenin-lef/tcf signaling pathway
- SOX17 (Transcription factor SOX-17) down-regulates the activity of CTNNB1 (indirect).
  Evidence (PMID 33083751; Mus musculus): Sox17 prevents beta-catenin activation by increasing its phosphorylation, particularly in WM lesions
- XAV939 (chemical) down-regulates CTNNB1 (indirect).
  Evidence (PMID 19759537; Homo sapiens): Xav939 selectively inhibits beta-catenin-mediated transcription. Xav939 stimulates beta-catenin degradation by stabilizing axin, the concentration-limiting component of the destruction complex.
- AMER1 (APC membrane recruitment protein 1) down-regulates the activity of CTNNB1 by binding.
  Evidence (PMID 21498506; Homo sapiens, HEK-293 cell, SW-480 cell): We show that Amer1 binds directly to beta-catenin via a novel interaction motif, the REA repeats. This amino acid motif, including the core sequence arginine, glutamic acid and alanine, and this REA repeats mediate binding of Amer1 to the armadillo repeats of beta-catenin. The data suggest that Amer1 exerts its negative regulatory role in Wnt signaling by acting as a scaffold protein for the beta-catenin destruction complex and promoting stabilization of Axin at the plasma membrane.
- APC (Adenomatous polyposis coli protein) down-regulates the quantity of CTNNB1 by binding.
  Evidence (PMID 22083140; Homo sapiens): Apc binds to both b-catenin and axin, and could shuttle b-catenin from the plasma membrane and nucleus to the cytoplasmic axin complex. APC cooperates with Axin to promote the phosphorylation of _-catenin by GSK3 [which requires priming phosphorylation by casein kinase 1, _-isoform (CK1_)].
- AXIN2 (Axin-2) down-regulates CTNNB1 by binding.
  Evidence (PMID 10911903; Homo sapiens, brain, kidney, lung): It has been found that a multiprotein complex assembled by the cytoplasmic component conductin induces degradation of cytoplasmic beta-catenin. The complex includes apc, the serine/threonine kinase gsk3 beta, and beta-catenin, which bind to conductin at distinct domains.
- CBY1 (Protein chibby homolog 1) down-regulates CTNNB1 by binding.
  Evidence (PMID 12712206; Homo sapiens): Here we report a conserved nuclear protein, named chibby, which was identified in a screen for proteins that directly interact with the c-terminal region of beta-catenin. In mammalian cultured cells we demonstrate that chibby inhibits beta-catenin-mediated transcriptional activation by competing with lef-1 to bind to beta-catenin.
- CHD8 (ATP-dependent chromatin remodeler CHD8) down-regulates CTNNB1 by binding.
  Evidence (PMID 15367660; Homo sapiens): Duplin (axis duplication inhibitor) interacts with beta-catenin and prevents its binding to tcf, thereby inhibiting downstream wnt signaling
- CTNNBIP1 (Beta-catenin-interacting protein 1) down-regulates the activity of CTNNB1 by binding.
  Evidence (PMID 12408824; in vitro): The crystal structure of the beta-catenin/ICAT complex reveals the inhibitory mechanism of ICAT.
- CTNNBIP1 (Beta-catenin-interacting protein 1) down-regulates CTNNB1 by binding.
  Evidence (PMID 10898789; Homo sapiens): We identify a novel beta-catenin-interacting protein, icat, that was found to inhibit the interaction of beta-catenin with tcf-4 and represses beta-catenin-tcf-4-mediated transactivation.
- FBXW11 (F-box/WD repeat-containing protein 11) down-regulates CTNNB1 by binding.
  Evidence (PMID 10074433; Homo sapiens): We conclude that beta-trcp is a component of an e3 ubiquitin ligase that is responsible for the targeted degradation of phosphorylated beta-catenin. we found that the binding of beta-trcp to beta-catenin was direct.
  Evidence (PMID 9784611; Homo sapiens): we conclude that beta-trcp is a component of an e3 ubiquitin ligase that is responsible for the targeted degradation of phosphorylated beta-catenin.We Found that the binding of beta-trcp to beta-catenin was direct
- FHIT (Bis(5'-adenosyl)-triphosphatase) down-regulates CTNNB1 by binding.
  Evidence (PMID 18077326; Homo sapiens): Fhit interacts with _-catenin in vitro and in vivo / the tumor suppressor fhit acts as a repressor of _-catenin transcriptional activity
- GSK3B/Axin/APC (complex: AXIN1, APC, GSK3B) down-regulates CTNNB1 by binding.
  Evidence (PMID 22083140; Homo sapiens): The role of apc is less clear, but it clearly binds to both b-catenin and axin, and could shuttle b-catenin from the plasma membrane and nucleus to the cytoplasmic axin complex.
  Evidence (PMID 9482734; Chlorocebus aethiops, COS-7 cell): Axin, a negative regulator of the Wnt signaling pathway, forms a complex with GSK-3beta and beta-catenin and promotes GSK-3beta-dependent phosphorylation of beta-catenin
- PSEN1 (Presenilin-1) down-regulates CTNNB1 by binding.
  Evidence (PMID 2195779; Homo sapiens): Importantly, our data show that binding of ps1 to cadherin mediates the effects of ps1 on the phosphorylation, ubiquitination, and destabilization of beta-catenin. Thus, cadherins mediate both the association of ps1 and beta-catenin and the effects of ps1 on the cellular levels of beta-catenin
- PTK7 (Inactive tyrosine-protein kinase 7) down-regulates CTNNB1 by binding.
  Evidence (PMID 23151663; Homo sapiens): Ptk7 has been strongly implicated in pcp and, like many pcp activators, is a negative regulator of beta-catenin-dependent wnt.
- RXRA (Retinoic acid receptor RXR-alpha) down-regulates CTNNB1 by binding.
  Evidence (PMID 12771132; Homo sapiens): Rxr agonists still inactivated endogenous beta-catenin via rxr alpha.
- SOX17 (Transcription factor SOX-17) down-regulates CTNNB1 by binding.
  Evidence (PMID 10549281; Homo sapiens): Two additional sox proteins, xsox17alfa and xsox3 , likewise bind to beta-catenin and inhibit its tcf-mediated signaling activity
- SOX3 (Transcription factor SOX-3) down-regulates CTNNB1 by binding.
  Evidence (PMID 10549281; Homo sapiens): Two additional sox proteins, xsox17alfa and xsox3, likewise bind to beta-catenin and inhibit its tcf-mediated signaling activity.
- SOX6 (Transcription factor SOX-6) destabilizes CTNNB1 by binding.
  Evidence (PMID 26893351; Homo sapiens, mesenchymal stem cell): In adipocytes, in addition to the direct regulation of PPARγ andC/EBP expression, we showed that SOX6 inhibitsWNT signaling by binding to β-catenin, potentially leading to its degradation
- SOX6 (Transcription factor SOX-6) down-regulates the activity of CTNNB1 by binding.
  Evidence (PMID 26893351; Mus musculus, 3T3-L1 cell): SOX6 interacts with β-catenin in adipocytes, suggesting an inhibition of WNT/β-catenin signaling, thereby promoting adipogenesis.
- TRIM33 (E3 ubiquitin-protein ligase TRIM33) destabilizes CTNNB1 by binding.
  Evidence (PMID 25639486; Homo sapiens): Tumour suppressor TRIM33 targets nuclear β-catenin degradation
- PTPN6 (Tyrosine-protein phosphatase non-receptor type 6) destabilizes CTNNB1 by dephosphorylation at Tyr654 (RNEGVATyAAAVLFR), Tyr86 (VADIDGQyAMTRAQR).
  Evidence (PMID 20840866; Homo sapiens): Because SHP-1 can dephosphorylate residues Y86 and Y654 on the β-catenin protein, these residues were therefore mutated into phenylalanine and the transcriptional activity of the subsequent β-catenin mutants analyzed: β-catenin/Y86F, β-catenin/Y654F and β-catenin/Y86F/Y654F. As shown in Fig. 3 B, the mutants β-catenin/Y86F, β-catenin/Y654F and β-catenin/Y86F/Y654F had a significantly reduced transcriptional activity in comparison to wild-type β-catenin. SHP-1 inhibits β-catenin function by inducing its degradation and interfering with its association with TATA-binding protein.
  Evidence (PMID 20840866; Homo sapiens): In the present investigation, we demonstrate that SHP-1 dephosphorylates β-catenin on tyrosines 86 and 654 and promotes its proteasomal degradation. SHP-1 inhibits β-catenin function by inducing its degradation and interfering with its association with TATA-binding protein.
- PTPRU (Receptor-type tyrosine-protein phosphatase U) down-regulates the activity of CTNNB1 by dephosphorylation.
  Evidence (PMID 25337216; Homo sapiens): Protein tyrosine phosphatase receptor U (PTPRU) has been shown to be a tumor suppressor in colon cancer by dephosphorylating β-catenin and reducing the activation of β-catenin signaling.
- 26S Proteasome (complex: PSMD11, PSMD12, PSMD14, PSMA7, PSMD3, PSMC3, PSMB1, PSMA1, PSMA2, PSMA3, PSMA4, PSMA5, PSMB4, PSMB6, PSMB5, PSMC2, PSMC4, PSMD8, PSMB3, PSMB2, PSMD7, PSMD4, SEM1, PSMA6, PSMC1, PSMC5, PSMC6, PSMD2, PSMD6, ADRM1, PSMB7, PSMD1, PSMD13) down-regulates the quantity of CTNNB1 by destabilization.
  Evidence (PMID 9233789; Mus musculus, C57MG cell): Here we show that the ubiquitin-dependent proteolysis system is involved in the regulation of beta-catenin turnover. beta-catenin, but not E-cadherin, p120(cas) or alpha-catenin, becomes stabilized when proteasome-mediated proteolysis is inhibited and this leads to the accumulation of multi-ubiquitinated forms of beta-catenin.
- BCR-ABL (fusion protein) down-regulates CTNNB1 by phosphorylation at Tyr86 (VADIDGQyAMTRAQR).
  Evidence (PMID 17318191; Homo sapiens, leukemia cell): Bcr_abl_mediated phosphorylation of y86 could induce a conformational change of __catenin impairing its binding to axin
- CAMK2B (Calcium/calmodulin-dependent protein kinase type II subunit beta) down-regulates CTNNB1 by phosphorylation at Thr332 (VNIMRTYtYEKLLWT), Ser552 (QDTQRRTsMGGTQQQ), Thr472 (ICALRHLtSRHQEAE).
  Evidence (PMID 24117889; Homo sapiens, neuron): Camkii represses transcriptionally active _-catenin to mediate acute ethanol neurodegeneration and can phosphorylate _-catenincamkii can directly phosphorylate _-catenin. Using targeted mutagenesis we identified camkii phosphorylation sites within human _-catenin at t332, t472, and s552.
  Evidence (PMID 24117889; Homo sapiens): Camkii represses transcriptionally active beta-catenin to mediate acute ethanol neurodegeneration and can phosphorylate beta-catenin. Using targeted mutagenesis we identified camkii phosphorylation sites within human beta-catenin at t332, t472, and s552
- CHKA (Choline kinase alpha) down-regulates the activity of CTNNB1 by phosphorylation.
  Evidence (PMID 11818547; Homo sapiens): The data suggest that CKI phosphorylates and destabilizes the beta-catenin degradation complex, likely through the dissociation of PP2A, providing a mechanism by which CKI stabilizes beta-catenin and propagates the Wnt signal.
- CSNK1A1 (Casein kinase I isoform alpha) down-regulates CTNNB1 by phosphorylation at Ser45 (GATTTAPsLSGKGNP).
  Evidence (PMID 20419129; Homo sapiens): Specifically, ck1_ phosphorylates _-catenin at s45, which primes this n-terminal region for subsequent phosphorylations by gsk3 at t41, s37 and s33 [7]. These latter two phosphorylations are recognized by the e3-ligase component, _-trcp, for ultimate ubiquitylation and destruction by the proteosome
- CSNK1A1L (Casein kinase I isoform alpha-like) down-regulates CTNNB1 by phosphorylation at Ser45 (GATTTAPsLSGKGNP).
  Evidence (PMID 12000790; Homo sapiens): We show that a complex of axin and casein kinase i (cki) induces beta-catenin phosphorylation at a single site: serine 45 (s45).
- CSNK1D (Casein kinase I isoform delta) down-regulates CTNNB1 by phosphorylation at Ser45 (GATTTAPsLSGKGNP).
  Evidence (PMID 12000790; Homo sapiens): However, ckiepsilon has been recently shown to interact with axin (sakanaka et al. 1999;rubinfeld et al. 2001), and it was proposed that this kinase mediates axin-induced apc phosphorylation, thereby stabilizing the -catenin degradation complex (rubinfeld et al. 2001). We have, therefore, evaluated cki as a candidate s45-kinase in several assays, both in vitro and in vivo.
- CSNK1E (Casein kinase I isoform epsilon) down-regulates the activity of CTNNB1 by phosphorylation at Ser45 (GATTTAPsLSGKGNP).
  Evidence (PMID 12176352; Homo sapiens, HEK-293 cell): Using mass spectrometry and phosphopeptide-specific antibodies, we show that a complex of axin and casein kinase I (CKI) induces Beta-catenin phosphorylation at a single site: serine 45 (S45).
- CSNK1E (Casein kinase I isoform epsilon) down-regulates CTNNB1 by phosphorylation at Ser45 (GATTTAPsLSGKGNP).
  Evidence (PMID 12000790; Homo sapiens): However, ck1epsilon has been recently shown to interact with axin (sakanaka et al. 1999;rubinfeld et al. 2001), and it was proposed that this kinase mediates axin-induced apc phosphorylation, thereby stabilizing the beta-catenin degradation complex (rubinfeld et al. 2001). We have, therefore, evaluated ck1epsilon as a candidate s45-kinase in several assays, both in vitro and in vivo.
- CyclinD1/CDK6 (complex: CCND1, CDK6) down-regulates the activity of CTNNB1 by phosphorylation at Ser45 (GATTTAPsLSGKGNP).
  Evidence (PMID 17208333; in vitro): We showed that CCND1-CDK6 phosphorylates beta-catenin on serine 45 (S45). This phosphorylation creates a priming site for glycogen synthase kinase 3beta (GSK3beta) and is both necessary and sufficient to initiate the beta-catenin phosphorylation-degradation cascade.
- ERBB2 (Receptor tyrosine-protein kinase erbB-2) down-regulates the activity of CTNNB1 by phosphorylation at Tyr654 (RNEGVATyAAAVLFR).
  Evidence (PMID 23576562; Homo sapiens): Second, ErbB2 phosphorylates β-catenin at Tyr 654, leading to dissociation of the E-cadherin-β-catenin membrane complex and increased signaling to Wnt target genes such as cyclin D1 ( ).
- FER (Tyrosine-protein kinase Fer) down-regulates the activity of CTNNB1 by phosphorylation at Tyr142 (AVVNLINyQDDAELA).
  Evidence (PMID 12640114; in vitro): Interaction of beta-catenin with alpha-catenin is regulated by the phosphorylation of beta-catenin Tyr-142. This residue can be phosphorylated in vitro by Fer or Fyn tyrosine kinases. Transfection of these kinases to epithelial cells disrupted the association between both catenins.
- FYN (Tyrosine-protein kinase Fyn) down-regulates the activity of CTNNB1 by phosphorylation at Tyr142 (AVVNLINyQDDAELA).
  Evidence (PMID 12640114; in vitro): Interaction of beta-catenin with alpha-catenin is regulated by the phosphorylation of beta-catenin Tyr-142. This residue can be phosphorylated in vitro by Fer or Fyn tyrosine kinases. Transfection of these kinases to epithelial cells disrupted the association between both catenins.
- GSK3B (Glycogen synthase kinase-3 beta) down-regulates the activity of CTNNB1 by phosphorylation at Thr41 (GIHSGATtTAPSLSG), Ser37 (YLDSGIHsGATTTAP), Ser33 (QQQSYLDsGIHSGAT); acting in GSK3B/Axin/APC.
  Evidence (PMID 19303846; Homo sapiens, neuron, brain): DISC1 inhibits GSK3beta activity through direct physical interaction, which reduces beta-catenin phosphorylation and stabilizes beta-catenin.
  Evidence (PMID 16293724; Homo sapiens, colonic cancer cell): This leads to the inactivation and release of glycogen synthase kinase 3beta from its complex with axin, thereby relieving the inhibitory phosphorylation of beta-catenin and activating its signaling pathway.
  Evidence (PMID 11955436; Homo sapiens): Wnt regulation of beta-catenin degradation is essential for development and carcinogenesis. beta-catenin degradation is initiated upon amino-terminal serine/threonine phosphorylation, which is believed to be performed by glycogen synthase kinase-3 (GSK-3) in complex with tumor suppressor proteins Axin and adnomatous polyposis coli (APC).
  Evidence (PMID 23151663; Homo sapiens): Beta-catenin phosphorylation in vivo is sequentially carried out by two distinct kinases, ckialfa and gsk-3. Ckialfa phosphorylation of s45 proceeds and is required for subsequent gsk-3 phosphorylation of t41, s37, and s33 one key substrate of gsk3 is the transcriptional co-activator beta catenin, whichis inactivated by gsk3 mediated phosphorylation and targeted for proteasomal degradation in unstimulated cells.
  Evidence (PMID 11955436; in vitro): β-catenin degradation is initiated upon amino-terminal serine/threonine phosphorylation, which is believed to be performed by glycogen synthase kinase-3 (GSK-3) in complex with tumor suppressor proteins Axin and adnomatous polyposis coli (APC)
- GSK3B/Axin/APC (complex: AXIN1, APC, GSK3B) down-regulates the activity of CTNNB1 by phosphorylation at Thr41 (GIHSGATtTAPSLSG), Ser37 (YLDSGIHsGATTTAP), Ser33 (QQQSYLDsGIHSGAT).
  Evidence (PMID 23151663; Homo sapiens): Beta-catenin phosphorylation in vivo is sequentially carried out by two distinct kinases, ckialfa and gsk-3. Ckialfa phosphorylation of s45 proceeds and is required for subsequent gsk-3 phosphorylation of t41, s37, and s33 one key substrate of gsk3 is the transcriptional co-activator beta catenin, whichis inactivated by gsk3 mediated phosphorylation and targeted for proteasomal degradation in unstimulated cells.
  Evidence (PMID 16293724; Homo sapiens, colonic cancer cell): Because phosphorylation of β-catenin by GSK-3β leads to its rapid ubiquitination and subsequent degradation in the proteosome, inactivation of GSK-3β is often a prerequisite for stimulating the accumulation, nuclear translocation, and functional activity of β-catenin
  Evidence (PMID 19303846; Homo sapiens, neuron, brain): GSK3β regulates β-catenin stability by phosphorylating serine and threonine residues (Ser33/37 and Thr41) important for targeting β-catenin for ubiquitin-dependent proteasomal degradation
  Evidence (PMID 11955436; Homo sapiens): Wnt regulation of beta-catenin degradation is essential for development and carcinogenesis. beta-catenin degradation is initiated upon amino-terminal serine/threonine phosphorylation, which is believed to be performed by glycogen synthase kinase-3 (GSK-3) in complex with tumor suppressor proteins Axin and adnomatous polyposis coli (APC).
  Evidence (PMID 11955436; in vitro): β-catenin degradation is initiated upon amino-terminal serine/threonine phosphorylation, which is believed to be performed by glycogen synthase kinase-3 (GSK-3) in complex with tumor suppressor proteins Axin and adnomatous polyposis coli (APC)
  Evidence (PMID 16293724; Homo sapiens, colonic cancer cell): This leads to the inactivation and release of glycogen synthase kinase 3beta from its complex with axin, thereby relieving the inhibitory phosphorylation of beta-catenin and activating its signaling pathway.
- JNK (protein family: MAPK8, MAPK9, MAPK10) down-regulates CTNNB1 by phosphorylation at Ser37 (YLDSGIHsGATTTAP), Thr41 (GIHSGATtTAPSLSG).
  Evidence (PMID 20419129; Homo sapiens): Specifically, we provide evidence that jnk binds to e-cadherin/beta-catenin complex and phosphorylates beta-catenin at serine 37 and threonine 41, the sites also phosphorylated by gsk-3beta.
  Evidence (PMID 19667122; Homo sapiens): Specifically, we provide evidence that jnk binds to e-cadherin/beta-catenin complex and phosphorylates beta-catenin at serine 37 and threonine 41, the sites also phosphorylated by gsk-3beta.
- NEK2 (Serine/threonine-protein kinase Nek2) down-regulates the quantity of CTNNB1 by phosphorylation at Ser33 (QQQSYLDsGIHSGAT), Ser37 (YLDSGIHsGATTTAP).
  Evidence (PMID 30968157; Homo sapiens): NEK2 silencing reduced the phosphorylation of beta-catenin at Ser33 and Ser37, but did not decrease the level of total beta-catenin. NEK2 slightly decreased the level of total beta-catenin (XREF_FIG).
- PAK6 (Serine/threonine-protein kinase PAK 6) down-regulates the quantity of CTNNB1 by phosphorylation.
  Evidence (PMID 24352566; Homo sapiens): Moreover, we find that β-catenin is also localized with PAK6 in cell-cell junctions and is a novel PAK6 substrate. PAK6 binds to and phosphorylates beta-catenin.
- PRKCA (Protein kinase C alpha type) down-regulates CTNNB1 by phosphorylation at Ser37 (YLDSGIHsGATTTAP), Thr41 (GIHSGATtTAPSLSG), Ser33 (QQQSYLDsGIHSGAT).
  Evidence (PMID 25058461; Homo sapiens): As shown in Fig. 1 B, PKCalpha readily phosphorylated Ser33 and Ser37 / Thr41 on full-length beta-catenin (beta-catenin 1 - 781) and CTD deletion mutant (beta-catenin 1-682). To examine the effect of the armadillo repeats 1-5 on PKCalpha mediated beta-catenin degradation, DNA constructs expressing beta-catenin 1 - 781 and beta-catenin deletion mutants (beta-catenin 1-422 and beta-catenin 1-138) were transfected into HEK293 cells, followed by treatment with increasing concentrations of A23187 and CGK062, which are known activators of PKCalpha.
- PRKCD (Protein kinase C delta type) down-regulates the activity of CTNNB1 by phosphorylation at Ser715 (GYRQDDPsYRSFHSG).
  Evidence (PMID 25639486; Homo sapiens): Moreover, protein kinase Cδ, which directly phosphorylates β-catenin at Ser715, is required for the TRIM33–β-catenin interaction.   Phosphorylation of β-catenin Ser715 is critical for TRIM33-induced β-catenin degradation
- PRKCZ (Protein kinase C zeta type) destabilizes CTNNB1 by phosphorylation at Ser45 (GATTTAPsLSGKGNP), Ser552 (QDTQRRTsMGGTQQQ), Ser675 (QDYKKRLsVELTSSL).
  Evidence (PMID 25660024; Homo sapiens, HEK-293T cell): Yap and β-catenin are direct substrates of PKCζ. Similar MS/MS analysis to map the sites phosphorylated in β-catenin by PKCζ identified S45 and several sites of low abundance that included S552 and S675 (Figure S3C).
- PTK6 (Protein-tyrosine kinase 6) down-regulates the quantity of CTNNB1 by phosphorylation at Tyr64 (VDTSQVLyEWEQGFS), Tyr142 (AVVNLINyQDDAELA), Tyr331 (LVNIMRTyTYEKLLW), Tyr333 (NIMRTYTyEKLLWTT).
  Evidence (PMID 20026641; Homo sapiens): PTK6 directly phosphorylates beta-catenin on Tyr64, Tyr142, Tyr331 and/or Tyr333, with the predominant site being Tyr64. The ability of PTK6 to negatively regulate beta-catenin and TCF transcription by modulating levels of TCF4 and TLE and Groucho could contribute to its growth-inhibitory activities in vivo.
- SRC (Proto-oncogene tyrosine-protein kinase Src) down-regulates the activity of CTNNB1 by phosphorylation at Tyr86 (VADIDGQyAMTRAQR).
  Evidence (PMID 11279024; Homo sapiens, SW-480 cell): beta-catenin is a good substrate of pp60c- srctyrosine kinase in vitro;this kinase modifies specifically tyr-86 and tyr-654although consistently detected, this negative effect of tyr-86 phosphorylation on tbp binding was clearly less important than the positive effect observed after tyr-654 phosphorylation.
- SCF(TBL1) (complex: TBL1X, APC, SKP1, SIAH1, PUF60) destabilizes CTNNB1 by polyubiquitination at Lys671 (EDKPQDYkKRLSVEL), Lys666 (LFRMSEDkPQDYKKR).
  Evidence (PMID 20181957; Homo sapiens, HEK-293 cell): Upon UV-induced DNA damage, beta-catenin is recruited for polyubiquitination and subsequent proteasomal degradation by a unique, p53-induced SCF-like complex (SCF(TBL1)), comprised of Siah-1, Siah-1-interacting protein (SIP), Skp1, transducin beta-like 1 (TBL1), and adenomatous polyposis coli (APC).
- APC2 (Adenomatous polyposis coli protein 2) destabilizes CTNNB1 by relocalization.
  Evidence (PMID 10980707; Homo sapiens, SW-480 cell): The tumour-suppressing activity of apc largely involves facilitating the proteasome-mediated degradation of b-cateninit is possible that once exported from the nucleus, apc directs b-catenin along the cytoskeletal network to sites of degradation.
- DAB2IP (Disabled homolog 2-interacting protein) down-regulates the quantity of CTNNB1 by relocalization.
  Evidence (PMID 20080667; Mus musculus): DAB2IP prevents β-catenin nuclear translocation.
- AR (Androgen receptor) represses the expression of CTNNB1 by transcriptional regulation (indirect).
  Evidence (PMID 11916967; Homo sapiens, neuron): Transcription assays demonstrated that liganded ar repressed beta-catenin/t cell factor-responsive reporter gene activity
- MEST (Mesoderm-specific transcript homolog protein) down-regulates CTNNB1 by transcriptional regulation (indirect).
  Evidence (PMID 24827625; Homo sapiens): Our data demonstrate that Mest alleviated CCl4-induced collagen deposition in liver tissue and improved the condition of the liver in rats. Mest also significantly reduced the expression and distribution of β-catenin, α-SMA and Smad3 both in vivo and in vitro, in addition to the viability of HSCs in vitro.
- NKX2-5 (Homeobox protein Nkx-2.5) represses the expression of CTNNB1 by transcriptional regulation (indirect).
  Evidence (PMID 19479054; Homo sapiens, cardiac muscle cell line): Using antisense inhibition we disrupted the expression of NKX2-5 and studied changes in expression of cardiac-associated genes. Down-regulation of NKX2-5 resulted in increased beta-catenin while GATA4 was decreased. We demonstrated that this regulation was conferred by binding of NKX2-5 to specific elements (NKEs) in the promoter region of the beta-catenin and GATA4 genes. Using promoter-luciferase reporter assay combined with mutational analysis of the NKEs we demonstrated that the identified NKX2-5 binding sites were essential for the suppression of beta-catenin, and upregulation of GATA4 by NKX2-5.
- PPARG (Peroxisome proliferator-activated receptor gamma) represses the expression of CTNNB1 by transcriptional regulation (indirect).
  Evidence (PMID 20303941; Homo sapiens): The results from mammalian one-hybrid experiments showed that functional ppar gamma was necessary for ligand-dependent inhibition of beta-catenin transactivation.
- BTRC (F-box/WD repeat-containing protein 1A) down-regulates CTNNB1 by ubiquitination.
  Evidence (PMID 10228155; Homo sapiens): Here we show that fwd1 (the mouse homologue of slimb/betatrcp), an f-box/wd40-repeat protein, specifically formed a multi-molecular complex with beta-catenin, axin, gsk-3beta and apc. Mutations at the signal-induced phosphorylation site of beta-catenin inhibited its association with fwd1. Fwd1 facilitated ubiquitination and promoted degradation of beta-catenin, resulting in reduced cytoplasmic beta-catenin levels.
- CUL1 (Cullin-1) destabilizes CTNNB1 by ubiquitination; acting in SCF-betaTRCP.
  Evidence (PMID 10023660; Homo sapiens): These results indicate that the cul1/skp1/beta-trcp complex forms a ubiquitin ligase that mediates the degradation of beta-catenin.
- IRF2BPL (Probable E3 ubiquitin-protein ligase IRF2BPL) destabilizes CTNNB1 by ubiquitination.
  Evidence (PMID 29374064; Homo sapiens, gastric cancer cell): FOXF2 directly bound the promoter of E3 ligase interferon regulatory factor 2-binding protein-like (IRF2BPL) and induced its transcriptional expression. IRF2BPL in turn interacted with β-catenin, increasing its ubiquitination and degradation.
- SCF-betaTRCP (complex: SKP1, CUL1, BTRC) down-regulates CTNNB1 by ubiquitination.
  Evidence (PMID 10023660; Homo sapiens): These results indicate that the cul1/skp1/beta-trcp complex forms a ubiquitin ligase that mediates the degradation of beta-catenin.
- TRIM33 (E3 ubiquitin-protein ligase TRIM33) destabilizes CTNNB1 by ubiquitination.
  Evidence (PMID 25639486; Homo sapiens): TRIM33 ubiquitylates nuclear beta-catenin. Tumour suppressor TRIM33 targets nuclear beta-catenin degradation.
- CDH11 (Cadherin-11) acts, with unknown effect, on CTNNB1 by binding.
  Evidence (PMID 10029089; Homo sapiens, breast cancer cell): Cadherin-11 is localized to a detergent-soluble pool and is associated with both alpha- and beta-catenin
- PLK1 (Serine/threonine-protein kinase PLK1) acts, with unknown effect, on CTNNB1 by phosphorylation at Ser718 (QDDPSYRsFHSGGYG).
  Evidence (PMID 19001871; Homo sapiens): Ser-718 of beta-catenin was directly phosphorylated by recombinant plk1thus it may be possible that function of the additional phosphorylation site(s) in cooperation with the ser-718 is required for the regulation of _-catenin at m phase
- PTK2 (Focal adhesion kinase 1) acts, with unknown effect, on CTNNB1 by phosphorylation at Tyr142 (AVVNLINyQDDAELA).
  Evidence (PMID 22264731; Mus musculus; VEGF pathway): VEGF promotes tension-independent FAK activation, rapid FAK localization to cell-cell junctions, binding of the FAK FERM domain to the vascular endothelial cadherin (VE-cadherin) cytoplasmic tail, and direct FAK phosphorylation of β-catenin at tyrosine-142 (Y142) facilitating VE-cadherin-β-catenin dissociation and EC junctional breakdown.